Curated chemical-gene interactions, Comparative Toxicogenomics Database
Organism: Homo sapiens

The compound results in increased expression of mRNA:
- ABCA1, NR1H2, NR1H3, PPARA, PPARD, PPARG (PMID 19201410)

The compound results in increased expression of protein:
- ABCA1 (PMID 19201410)

Interactions in context:
- the compound promotes the reaction [APOA1 protein results in increased secretion of Lipids] (PMID 19201410)
- NR1H3 protein affects the reaction [the compound results in increased expression of PPARA mRNA] (PMID 19201410)
- NR1H3 protein affects the susceptibility to the compound (PMID 19201410)

Compound: LY 518674 (MeSH C479889)
